Pathway figure: Schematic representation of TSC2/mTOR/Notch pathway model
Paper: TSC2/mTORC1 signaling controls Paneth and goblet cell differentiation in the intestinal epithelium. Y Zhou, et al. Cell Death Dis. 2015 Feb;6(2):e1631. PMC4669793, F7
Possible Homo sapiens genes, matched automatically to the figure's text: RPTOR, TSC2, TSC1, MTOR, NOTCH3, NOTCH2, NOTCH1, NOTCH4

Caption: Schematic representation of TSC2/mTOR/Notch pathway model. TSC2 functions as a complex with TSC1 and inhibits mTORC1 signaling, thus leading to decreased Notch signaling and increased intestinal cell differentiation
